EC 1.14.13.5: imidazoleacetate 4-monooxygenase

Reaction catalysed:
- imidazole-4-acetate + NADH + O2 + H(+) = 5-hydroxyimidazole-4-acetate + NAD(+) + H2O
Other names: imidazoleacetate hydroxylase; imidazoleacetic monooxygenase
Comments:
- Formerly EC 1.14.1.5.
Class: Oxidoreductases (EC 1.-.-.-) > Acting on paired donors, with incorporation or reduction of molecular oxygen. The oxygen incorporated need not be derived from O2 (EC 1.14.-.-) > With NADH or NADPH as one donor, and incorporation of one atom of oxygen (EC 1.14.13.-)
Rhea reactions: imidazole-4-acetate + NADH + O2 + H(+) = 5-hydroxyimidazole-4-acetate + NAD(+) + H2O (RHEA:19425)
